Globin-Fragments (cpd27160) in ModelSEED biochemistry

Synonyms: a globin fragment

MetaCyc Globin-Fragments

Formed in:
- Hemoglobins <=> Fe-protoporphyrin IX + Globin-Fragments (rxn18138, EC 3.4.23.39)
- H2O + Hemoglobins <=> Fe-protoporphyrin IX + 2 Globin-Fragments (rxn42459, EC 3.4.23.39)
- H2O + Hemoglobins <=> Fe-protoporphyrin IX + Globin-Fragments (rxn44510, EC 3.4.23.38)
Consumed in:
- Globin-Fragments <=> Large-peptides (rxn21486)
- H2O + Globin-Fragments <=> 2 Large-peptides (rxn41543)